Reaction: 3-demethylubiquinol-8 (MNXM1363938) [side 1] = 3-demethylubiquinol-8 (MNXM1363938) [side 2]
Mass and charge balanced. Transport between compartments.
Compounds:
- 3-demethylubiquinol-8 (MNXM1363938; chebi:61705), C48H74O4, charge 0, SMILES COC1=C(O)C(C/C=C(\C)CC/C=C(\C)CC/C=C(\C)CC/C=C(\C)CC/C=C(\C)CC/C=C(\C)CC/C=C(\C)CCC=C(C)C)=C(C)C(O)=C1O

The same reaction in each source database:
- ModelSEED: 2-Octaprenyl-3-methyl-5-hydroxy-6-methoxy-1,4-benzoquinone [inside] = 2-Octaprenyl-3-methyl-5-hydroxy-6-methoxy-1,4-benzoquinone [outside]

Names: TR_met291_c_m

Source identifiers: ModelSEED rxn33627
MetaNetX MNXR180349
